An enzyme

Reaction:
- Hydrolyses DNA and polynucleotides, releasing free hypoxanthine

The enzyme described above: DNA-deoxyinosine glycosylase
EC 3.2.2.15
Class: Hydrolases > Glycosylases > Hydrolysing N-glycosyl compounds
Systematic name: DNA-deoxyinosine deoxyribohydrolase
Also called: DNA(hypoxanthine) glycohydrolase; deoxyribonucleic acid glycosylase; hypoxanthine-DNA glycosylase

History:
- EC 3.2.2.15 created 1980, modified 1982, modified 2000

References:
- Karran P and Lindahl T. Enzymatic excision of free hypoxanthine from polydeoxynucleotides and DNA containing deoxyinosine monophosphate residues. J Biol Chem 253:5877-9 (1978) PMID:98523
